Organism: Ureaplasma urealyticum serovar 10 (strain ATCC 33699 / Western)

Sub-pathway: L-seryl-tRNA(Sec) from L-serine and tRNA(Sec)
Step 1 of 1: Serine--tRNA ligase, gene serS (UUR10_0114), UniProt B5ZAT6, EC 6.1.1.11
  tRNA(Ser) + L-serine + ATP = L-seryl-tRNA(Ser) + AMP + diphosphate + H(+) [RHEA:12292]
  tRNA(Sec) + L-serine + ATP = L-seryl-tRNA(Sec) + AMP + diphosphate + H(+) [RHEA:42580]
  Location: Cytoplasm
  Function: Catalyzes the attachment of serine to tRNA(Ser). Is also able to aminoacylate tRNA(Sec) with serine, to form the misacylated tRNA L-seryl-tRNA(Sec), which will be further converted into selenocysteinyl-tRNA(Sec).
  Evidence for the pathway: by sequence model

Pathway: selenocysteinyl-tRNA(Sec) biosynthesis (aminoacyl-trna biosynthesis) in Ureaplasma urealyticum serovar 10 (strain ATCC 33699 / Western).
